Organism: Coccidioides posadasii (strain C735) (Valley fever fungus)

Sub-pathway: AMP from IMP
Step 1 of 2: Adenylosuccinate synthetase, gene CPC735_008660, UniProt C5PAD0, EC 6.3.4.4
  IMP + L-aspartate + GTP = N(6)-(1,2-dicarboxyethyl)-AMP + GDP + phosphate + 2 H(+) [RHEA:15753]
  Cofactors: Mg(2+)
  Location: Cytoplasm
  Evidence for the pathway: by sequence model

Pathway: AMP biosynthesis via de novo pathway (purine metabolism) in Coccidioides posadasii (strain C735) (Valley fever fungus).
